Organism: Drosophila melanogaster

Receptors in cell-cell communication lists:
- PK2-R1: listed by FlyPhoneDB, FlyPhoneDB2; other; high rank; annotation
- PK2-R2: listed by FlyPhoneDB, FlyPhoneDB2; other; high rank; annotation

Ligand: Hug
Protein name: Protein hugin